Cysteine and methionine metabolism in Papiliotrema laurentii
Subsystem of papla-GEM, a genome-scale metabolic model of Papiliotrema laurentii. It holds 49 reactions and 27 genes.

- 5-(methylsulfanyl)-2,3-dioxopentyl phosphate + 3 H2O -> 4-methylthio-2-oxobutanoate + formate + 6 H+ + phosphate in the cytoplasm. 2,3-diketo-5-methylthio-1-phosphopentane degradation reaction (EC 1.13.11.54, 3.1.3.77), encoded by PAPLA_01699.
- (2S)-2-isopropyl-3-oxosuccinate + H+ -> 4-methyl-2-oxopentanoate + CO2 in the cytoplasm. 2-oxo-4-methyl-3-carboxypentanoate decarboxylation (EC 2.6.1.42), encoded by PAPLA_03250.
- 2-oxoglutarate + L-leucine <-> 4-methyl-2-oxopentanoate + L-glutamate in the cytoplasm. leucine transaminase (EC 2.6.1.42), encoded by PAPLA_03250.
- 2-oxoadipic acid + L-glutamate <-> 2-oxoglutarate + L-2-aminoadipate in the cytoplasm. 2-aminoadipate transaminase (EC 2.6.1.39, 2.6.1.57, 2.6.1.7), encoded by PAPLA_04670.
- 2-oxoglutarate + L-aspartate <-> L-glutamate + oxaloacetate in the cytoplasm. aspartate transaminase (EC 2.6.1.1), encoded by PAPLA_05474 or PAPLA_05606.
- ATP + L-cysteine + L-glutamate -> ADP + H+ + L-gamma-glutamyl-L-cysteine + phosphate in the cytoplasm. gamma-glutamylcysteine synthetase (EC 6.3.2.2), encoded by PAPLA_03288.
- ATP + L-gamma-glutamyl-L-cysteine + L-glycine -> ADP + glutathione + H+ + phosphate in the cytoplasm. glutathione synthetase (EC 6.3.2.3), no gene assigned.
- 2-oxoglutarate + L-isoleucine <-> (S)-3-methyl-2-oxopentanoate + L-glutamate in the cytoplasm. isoleucine transaminase (EC 2.6.1.42), encoded by PAPLA_03250.
- 2-oxoglutarate + L-phenylalanine <-> keto-phenylpyruvate + L-glutamate in the cytoplasm. phenylalanine transaminase (EC 2.6.1.39, 2.6.1.57), encoded by PAPLA_03757.
- 3-(4-hydroxyphenyl)pyruvate + L-glutamate <-> 2-oxoglutarate + L-tyrosine in the cytoplasm. tyrosine transaminase (EC 2.6.1.39, 2.6.1.57), encoded by PAPLA_03757.
- 2-oxoglutarate + erythro-4-hydroxy-L-glutamic acid -> 4-hydroxy-2-oxoglutarate + L-glutamate in the cytoplasm. L-erythro-4-hydroxyglutamate:2-oxoglutarate aminotransferase (EC 2.6.1.1), encoded by PAPLA_05474 or PAPLA_05606.
- 2-oxoglutarate + L-valine <-> 3-methyl-2-oxobutanoate + L-glutamate in the cytoplasm. valine transaminase (EC 2.6.1.42), encoded by PAPLA_03250.
- 2-oxoglutarate + L-tryptophan -> indole-3-pyruvate + L-glutamate in the cytoplasm. tryptophan transaminase (EC 2.6.1.39, 2.6.1.57), encoded by PAPLA_03757.
- (S)-malate + NAD <-> H+ + NADH + oxaloacetate in the cytoplasm. malate dehydrogenase, cytoplasmic (EC 1.1.1.37), encoded by PAPLA_04948 or PAPLA_04982.
- (2S)-2-isopropyl-3-oxosuccinate + H+ -> 4-methyl-2-oxopentanoate + CO2 in the mitochondrion. 2-oxo-4-methyl-3-carboxypentanoate decarboxylation (EC 2.6.1.42), encoded by PAPLA_03250.
- 2-oxoglutarate + L-leucine <-> 4-methyl-2-oxopentanoate + L-glutamate in the mitochondrion. leucine transaminase (EC 2.6.1.42), encoded by PAPLA_03250.
- L-glutamate + oxaloacetate -> 2-oxoglutarate + L-aspartate in the mitochondrion. aspartate transaminase (EC 2.6.1.1), encoded by PAPLA_05055 or PAPLA_05474 or PAPLA_05606.
- 2-oxoglutarate + L-isoleucine <-> (S)-3-methyl-2-oxopentanoate + L-glutamate in the mitochondrion. isoleucine transaminase (EC 2.6.1.42), encoded by PAPLA_03250.
- 2-oxoglutarate + L-valine <-> 3-methyl-2-oxobutanoate + L-glutamate in the mitochondrion. valine transaminase, mitochondiral (EC 2.6.1.42), encoded by PAPLA_03250.
- 2-oxoglutarate + erythro-4-hydroxy-L-glutamic acid -> 4-hydroxy-2-oxoglutarate + L-glutamate in the mitochondrion. L-erythro-4-hydroxyglutamate:2-oxoglutarate aminotransferase (EC 2.6.1.1), encoded by PAPLA_05055 or PAPLA_05474 or PAPLA_05606.
- H2O + S-adenosyl-L-homocysteine -> adenosine + L-homocysteine in the cytoplasm. adenosylhomocysteinase (EC 3.3.1.1), encoded by PAPLA_02492.
- 5-methyltetrahydropteroyltri-L-glutamic acid + L-homocysteine -> L-methionine + tetrahydropteroyltri-L-glutamic acid in the cytoplasm. 5-methyltetrahydropteroyltriglutamate-homocysteine S-methyltransferase (EC 2.1.1.14), encoded by PAPLA_02319.
- ATP + H2O + L-methionine -> diphosphate + phosphate + S-adenosyl-L-methionine in the cytoplasm. methionine adenosyltransferase (EC 2.5.1.6), encoded by PAPLA_01631.
- H+ + S-adenosyl-L-methionine -> CO2 + S-adenosylmethioninamine in the cytoplasm. adenosylmethionine decarboxylase (EC 4.1.1.50), encoded by PAPLA_04615.
- putrescine + S-adenosylmethioninamine -> 5'-S-methyl-5'-thioadenosine + H+ + spermidine in the cytoplasm. spermidine synthase (EC 2.5.1.16), encoded by PAPLA_00423 or PAPLA_04405.
- 5'-S-methyl-5'-thioadenosine + phosphate -> adenine + S-methyl-5-thio-alpha-D-ribose 1-phosphate in the cytoplasm. 5'-methylthioadenosine phosphorylase (EC 2.4.2.28), encoded by PAPLA_04418.
- S-adenosylmethioninamine + spermidine -> 5'-S-methyl-5'-thioadenosine + H+ + spermine in the cytoplasm. spermine synthase (EC 2.5.1.22), encoded by PAPLA_00423 or PAPLA_04405.
- L-homocysteine + L-serine -> H2O + L-cystathionine in the cytoplasm. cystathionine beta-synthase (EC 4.2.1.22), encoded by PAPLA_04821 or PAPLA_05398.
- H2O + L-cystathionine -> ammonium + L-homocysteine + pyruvate in the cytoplasm. cystathionine b-lyase (EC 4.4.1.8), encoded by PAPLA_02274.
- 5-methyltetrahydrofolate + L-homocysteine -> H+ + L-methionine + THF in the cytoplasm. methionine synthase (EC 2.1.1.14), encoded by PAPLA_02319.
- H2O + L-cystathionine -> 2-oxobutanoate + ammonium + L-cysteine in the cytoplasm. cystathionine g-lyase (EC 4.4.1.1), encoded by PAPLA_02274 or PAPLA_03380.
- L-cysteine + O-acetyl-L-homoserine -> acetate + H+ + L-cystathionine in the cytoplasm. cystathionine gamma-synthase (EC 2.5.1.48), encoded by PAPLA_00550.
- L-cysteine + O-succinyl-L-homoserine <-> H+ + L-cystathionine + succinate in the cytoplasm. O-succinylhomoserine lyase (L-cysteine) (EC 4.4.1.1), encoded by PAPLA_00550 or PAPLA_02274 or PAPLA_03380.
- hydrogen sulfide + O-acetyl-L-serine -> acetate + H+ + L-cysteine in the cytoplasm. cysteine synthase (EC 2.5.1.47, 2.5.1.49), encoded by PAPLA_05226.
- L-serine -> ammonium + pyruvate in the cytoplasm. L-serine deaminase (EC 4.3.1.17, 4.3.1.19), encoded by PAPLA_00968.
- L-threonine -> 2-oxobutanoate + ammonium in the cytoplasm. L-threonine deaminase (EC 4.3.1.17, 4.3.1.19), encoded by PAPLA_00968.
- (S)-malate + NAD <-> H+ + NADH + oxaloacetate in the mitochondrion. malate dehydrogenase (EC 1.1.1.37), encoded by PAPLA_04948 or PAPLA_04982.
- (S)-malate + NAD <-> H+ + NADH + oxaloacetate in the peroxisome. malate dehydrogenase, peroxisomal (EC 1.1.1.37), encoded by PAPLA_04948 or PAPLA_04982.
- 2-oxoglutarate + L-aspartate <-> L-glutamate + oxaloacetate in the peroxisome. aspartate transaminase (EC 2.6.1.1), encoded by PAPLA_05474 or PAPLA_05606.
- 3-(4-hydroxyphenyl)pyruvate + L-glutamate -> 2-oxoglutarate + L-tyrosine in the peroxisome. tyrosine transaminase (EC 2.6.1.1), encoded by PAPLA_05474 or PAPLA_05606.
- 2-oxoglutarate + erythro-4-hydroxy-L-glutamic acid -> 4-hydroxy-2-oxoglutarate + L-glutamate in the peroxisome. L-erythro-4-hydroxyglutamate:2-oxoglutarate aminotransferase (EC 2.6.1.1), encoded by PAPLA_05474 or PAPLA_05606.
- L-serine -> dehydroalanine + H2O in the cytoplasm. L-Serine hydro-lyase (EC 4.3.1.17), encoded by PAPLA_00968.
- ATP + L-aspartate -> 4-phospho-L-aspartate + ADP in the cytoplasm. aspartate kinase (EC 2.7.2.4), no gene assigned.
- 4-phospho-L-aspartate + H+ + NADPH -> L-aspartate 4-semialdehyde + NADP(+) + phosphate in the cytoplasm. aspartate-semialdehyde dehydrogenase (EC 1.2.1.11), encoded by PAPLA_04388.
- H+ + L-aspartate 4-semialdehyde + NADH -> L-homoserine + NAD in the cytoplasm. homoserine dehydrogenase (NADH) (EC 1.1.1.3), encoded by PAPLA_01282.
- acetyl-CoA + L-homoserine -> CoA + O-acetyl-L-homoserine in the cytoplasm. homoserine O-trans-acetylase (EC 2.3.1.31), encoded by PAPLA_04327.
- methanethiol + O-acetyl-L-homoserine -> acetate + H+ + L-methionine in the cytoplasm. O-acetylhomoserine (thiol)-lyase (EC 2.5.1.47, 2.5.1.49), encoded by PAPLA_05226.
- hydrogen sulfide + O-acetyl-L-homoserine -> acetate + H+ + L-homocysteine in the cytoplasm. O-acetylhomoserine (thiol)-lyase (EC 2.5.1.47, 2.5.1.49), encoded by PAPLA_05226.
- H+ + L-aspartate 4-semialdehyde + NADPH -> L-homoserine + NADP(+) in the cytoplasm. homoserine dehydrogenase (NADP) (EC 1.1.1.3), encoded by PAPLA_01282.

Genes: PAPLA_01699, PAPLA_04670, PAPLA_03250, PAPLA_04418, PAPLA_02319, PAPLA_02492, PAPLA_04615, PAPLA_05474, PAPLA_05606, PAPLA_05055, PAPLA_04388, PAPLA_02274, PAPLA_04821, PAPLA_05398, PAPLA_03380, PAPLA_00550, PAPLA_05226, PAPLA_03288, PAPLA_01282, PAPLA_04327, PAPLA_00968, PAPLA_04948, PAPLA_04982, PAPLA_01631, PAPLA_03757, PAPLA_00423, PAPLA_04405